Causal activity model. Organism: Mus musculus.

1. ketohexokinase activity, enabled by Khk [direct assay, mutant phenotype: PMID 28194018, PMID 29533924]
   occurs in: cytosol [PMID 26851500, PMID 32733884]
   part of: fructose catabolic process [PMID 23813872, PMID 24022321, PMID 27465991]
   provides input for step 2 (Aldob fructose-1-phosphate aldolase activity)
2. fructose-1-phosphate aldolase activity, enabled by Aldob [mutant phenotype: PMID 29533924]
   occurs in: cytosol [PMID 32733884]
   part of: fructose catabolic process [PMID 29533924]
   provides input for step 3 (Tkfc triokinase activity)
3. triokinase activity, enabled by Tkfc [direct assay, sequence orthology: PMID 18429748, PMID 8166629]
   occurs in: cytosol [PMID 8166629]
   part of: fructose catabolic process [PMID 32818435]

Gene products: Aldob, Khk, Tkfc

Model: fructose catabolic process to hydroxyacetone phosphate and glyceraldehyde-3-phosphate (Mouse)
Sourced from: gomodel:R-HSA-70350